Organism: Caldanaerobacter subterraneus subsp. tengcongensis (strain DSM 15242 / JCM 11007 / NBRC 100824 / MB4) (Thermoanaerobacter tengcongensis)

Sub-pathway: N-acetyl-alpha-D-glucosamine 1-phosphate from alpha-D-glucosamine 6-phosphate (route II)
Step 2 of 2: Bifunctional protein GlmU, gene glmU (TTE2572), UniProt Q8R752, EC 2.7.7.23, 2.3.1.157
  alpha-D-glucosamine 1-phosphate + acetyl-CoA = N-acetyl-alpha-D-glucosamine 1-phosphate + CoA + H(+) [RHEA:13725]
  N-acetyl-alpha-D-glucosamine 1-phosphate + UTP + H(+) = UDP-N-acetyl-alpha-D-glucosamine + diphosphate [RHEA:13509]
  Cofactors: Mg(2+)
  Location: Cytoplasm
  Evidence for the pathway: by sequence model

Sub-pathway: UDP-N-acetyl-alpha-D-glucosamine from N-acetyl-alpha-D-glucosamine 1-phosphate
Step 1 of 1: Bifunctional protein GlmU, gene glmU (TTE2572), UniProt Q8R752, EC 2.7.7.23, 2.3.1.157
  alpha-D-glucosamine 1-phosphate + acetyl-CoA = N-acetyl-alpha-D-glucosamine 1-phosphate + CoA + H(+) [RHEA:13725]
  N-acetyl-alpha-D-glucosamine 1-phosphate + UTP + H(+) = UDP-N-acetyl-alpha-D-glucosamine + diphosphate [RHEA:13509]
  Cofactors: Mg(2+)
  Location: Cytoplasm
  Evidence for the pathway: by sequence model

Pathway: UDP-N-acetyl-alpha-D-glucosamine biosynthesis (nucleotide-sugar biosynthesis) in Caldanaerobacter subterraneus subsp. tengcongensis (strain DSM 15242 / JCM 11007 / NBRC 100824 / MB4) (Thermoanaerobacter tengcongensis).
